Reaction: Nucleoside 5'-phosphate + 2'-Deoxynucleoside <-> Deoxynucleoside 5'-phosphate + Nucleoside (SABIO-RK)